Pathway figure: RNAi and non-sequence-specific dsRNA mediated antiviral defense in honey bees
Paper: RNAi and Antiviral Defense in the Honey Bee. Laura M. Brutscher, et al. J Immunol Res. 2015;2015:941897. PMC4698999, F1
Candidate Homo sapiens genes, from OCR of the figure and alias matching: AGO2

Caption: RNAi and non-sequence-specific dsRNA mediated antiviral defense in honey bees. The short-interfering RNA (siRNA) pathway of RNA interference (RNAi) is important for honey bee antiviral defense and experimental gene knockdown. Although not yet fully characterized, the honey bee RNAi-pathway is likely induced by Am Dicer-like cleavage of viral dsRNA into 21-22 bp siRNAs. Following cleavage, siRNA is bound by AGO2 (Argonaute-2), the catalytic subunit of the multiprotein RISC (RNA-induced silencing complex). The passenger strand is then released and the guide strand aids RISC in targeting and cleaving complementary viral genome sequences. In Drosophila melanogaster, Dicer-2 also acts as a dsRNA sensor which, when bound to dsRNA, initiates a signal transduction cascade that results in increased expression of Dm Vago and, in turn, increased expression of Jak-STAT pathway-associated genes. In honey bees, nonspecific dsRNA-mediated reduction in virus abundance [] may involve Am Dicer-like and Am vago, but the mechanism(s) of this response have not been fully characterized. This figure is adapted from [].
